saframycin A biosynthesis (MetaCyc pathway)

10 reactions in ModelSEED biochemistry, ordered through shared intermediates.

1. ATP + L-Alanine + ACP <=> PPi + AMP + L-alanyl-SfmA
  unnamed reaction, rxn41003; EC 6.2.1.-
2. Acyl-[acyl-carrier protein] + L-alanyl-SfmA + glycyl-SfmB <=> 2 H+ + 2 ACP + Acyl-alanylglycinyl-SfmB
  unnamed reaction, rxn41412
3. 2 NADPH + Acyl-alanylglycinyl-SfmB + 2 3O-4-dimethyl-5-OH-L-tyr-SfmC <=> H2O + 2 NADP + 3 ACP + presaframycin
  unnamed reaction, rxn45101
4. presaframycin <=> saframycin A
  unnamed reaction, rxn46794
5. S-Adenosyl-L-methionine + L-Tyrosine => S-Adenosyl-homocysteine + H+ + 3-Methyl-L-tyrosine
  unnamed reaction, rxn44402; EC 2.1.1.304
6. H2O2 + 3-Methyl-L-tyrosine => H2O + 3-Hydroxy-5-methyl-L-tyrosine
  3-methyl-L-tyrosine:hydrogen-peroxide oxidoreductase (3-hydroxy-5-methyl-L-tyrosine-forming), rxn40455; EC 1.11.2.5
7. S-Adenosyl-L-methionine + 3-Hydroxy-5-methyl-L-tyrosine <=> S-Adenosyl-homocysteine + H+ + 3-hydroxy-5-methyl-O-methyltyrosine
  unnamed reaction, rxn43640; EC 2.1.1.M6
8. ATP + ACP + 3-hydroxy-5-methyl-O-methyltyrosine <=> PPi + AMP + 3O-4-dimethyl-5-OH-L-tyr-SfmC
  unnamed reaction, rxn43188
9. ATP + Glycine + ACP <=> PPi + AMP + glycyl-SfmB
  unnamed reaction, rxn47247
10. ATP + ACP + Fatty-Acids <=> PPi + AMP + Acyl-[acyl-carrier protein]
  unnamed reaction, rxn47455

Classes: Antibiotic Biosynthesis; Secondary Metabolite Biosynthesis